Toll-like receptor signalling network (Oda and Kitano) (part 4 of 4)
published molecular map. Organism: Homo sapiens.

- GSK3_beta {active} => GSK3_beta {phosphorylated at S9} (catalysed by Akt {phosphorylated at T308, phosphorylated at S473, active}; Notes by CellDesigner; PMID 16007092)
- full-length MEKK1 => MEKK1 (catalysed by Complex (IRAK1/TRAF6/ ECSIT/TIFA/ Ubc13/Uev1A) (IRAK1 {phosphorylated at T209, phosphorylated at T387, ubiquitinated}:2xTRAF6 {ubiquitinated}:ECSIT:TIFA:Ubc13:Uev1A); possibly catalysed by caspase 3; Notes by CellDesigner; PMID 10465784, 9244305, 9576928)
- MEKK1 {active} => MEKK1 {ubiquitinated} (catalysed by MEKK1 {active}; Notes by CellDesigner; PMID 12456688)
- MEKK1 {ubiquitinated} => (degraded) (Notes by CellDesigner; PMID 12456688)
- Complex (Ajuba/TRAF6/ p62/IRAK1/ PKC_zeta/TIFA/ Ubc13/Uev1A) (Ajuba:2xTRAF6 {ubiquitinated}:p62:IRAK1 {phosphorylated at T209, phosphorylated at T387, ubiquitinated}:PKC_zeta:TIFA:Ubc13:Uev1A) => Complex (Ajuba/TRAF6/ p62/IRAK1/ PKC_zeta/TIFA/ Ubc13/Uev1A) (Ajuba:2xTRAF6 {ubiquitinated}:p62:IRAK1 {phosphorylated at T209, phosphorylated at T387, ubiquitinated}:PKC_zeta {phosphorylated at T560, active}:TIFA:Ubc13:Uev1A) (catalysed by Complex (Ajuba/TRAF6/ p62/IRAK1/ PKC_zeta/TIFA/ Ubc13/Uev1A) (Ajuba:2xTRAF6 {ubiquitinated}:p62:IRAK1 {phosphorylated at T209, phosphorylated at T387, ubiquitinated}:PKC_zeta:TIFA:Ubc13:Uev1A); Notes by CellDesigner; PMID 15870274, 11141077)
- Complex (Rac1/GTP) (Rac1:GTP) {active} => Complex (Rac1/GDP) (Rac1:GDP) + Pi (catalysed by Complex (Rac1/GTP) (Rac1:GTP) {active}; Notes by CellDesigner; PMID 10816416)
- PLCbeta II => PLCbeta II {active} (catalysed by Complex (Rac1/GTP) (Rac1:GTP) {active}, Complex (Cdc42/GTP) (Cdc42:GTP) {active}, Complex (RhoA/GTP) (RhoA:GTP) {active}; Notes by CellDesigner; PMID 9799233, 10816416)
- PLD => PLD {active} (catalysed by Complex (Cdc42/GTP) (Cdc42:GTP) {active}, Complex (Rac1/GTP) (Rac1:GTP) {active}, Complex (RhoA/GTP) (RhoA:GTP) {active}, PKCalpha PKCbeta II; Notes by CellDesigner; PMID 8408000, 15993039, 12401204, 8626805, 7929302, 10816416)
- PAK1 => PAK1 (catalysed by Complex (Cdc42/GTP) (Cdc42:GTP) {active}, Complex (Rac1/GTP) (Rac1:GTP) {active}; Notes by CellDesigner; PMID 9351825)
- phosphatidyl choline => phosphatidic acid + choline (dissociation; catalysed by PLD {active}; Notes by CellDesigner; PMID 8268464)
- PAK1 => PAK1 {phosphorylated at T423, active} (catalysed by PAK1; Notes by CellDesigner; PMID 11950587, 10551809)
- Complex (Cdc42/GTP) (Cdc42:GTP) {active} => Complex (Cdc42/GDP) (Cdc42:GDP) + Pi (catalysed by Complex (Cdc42/GTP) (Cdc42:GTP) {active}; Notes by CellDesigner; PMID 10816416)
- Complex (RhoA/GTP) (RhoA:GTP) {active} => Complex (RhoA/GDP) (RhoA:GDP) + Pi (catalysed by Complex (RhoA/GTP) (RhoA:GTP) {active}; Notes by CellDesigner; PMID 10816416)
- NUR77 may catalyse apoptosis (Notes by CellDesigner; PMID 12782711)
- Complex (Rac1*/GTP) (Rac1:GTP) {active} catalyses actin organization (Notes by CellDesigner; PMID 10359565)
- Triacetylated lipoproteins [cytoplasm] + Soluble factors [cytoplasm] => TLR1/2 ligand [cytoplasm] (Notes by CellDesigner; PMID 12077222, 11120843)
- TLR1 + TLR2 + TLR1/2 ligand [cytoplasm] => Complex (TLR1/TLR2/ TLR1/2 ligand) (TLR1:TLR2:TLR1/2 ligand) {active} (association; Notes by CellDesigner; PMID 15241424)
- Flagellin [cytoplasm] => TLR5 ligand [cytoplasm] (Notes by CellDesigner; PMID 11323673, 15034087)
- TLR5 ligand [cytoplasm] + TLR5 => Complex (TLR5/TLR5 ligand) (2xTLR5 {active}:TLR5 ligand) (association; Notes by CellDesigner; PMID 15241424)
- Unmethylated CpG DNA [cytoplasm] + CpG chromatin- IgG2a complexes [cytoplasm] => TLR9 ligand [cytoplasm] (Notes by CellDesigner; PMID 11130078, 11948342, 15034087)
- TLR9 ligand [cytoplasm] => TLR9 ligand [early_endosome] (transport)
- TLR9 ligand [early_endosome] + TLR9 [early_endosome] => Complex (TLR9/TLR9 ligand) (2xTLR9 {active}:TLR9 ligand) [late_endosome] (association; catalysed by Complex (NSF/Syntaxin 13/ EEA1/PI(3)P/ Rab5/GTP) (NSF:Syntaxin 13:2xEEA1:PI(3)P:Rab5 {active}:GTP) [early_endosome]; Notes by CellDesigner; PMID 15241424, 10891392, 14751759, 10458612)
- src-related tyrosine kinase => src-related tyrosine kinase {active} (possibly catalysed by Complex (TLR9/TLR9 ligand) (2xTLR9 {active}:TLR9 ligand) [late_endosome]; Notes by CellDesigner; PMID 14749335)
- Complex (GDP/Ras) (GDP:Ras) + GTP => Complex (GTP/Ras) (GTP:Ras) {active} + GDP (possibly catalysed by CpG DNA, Complex (TLR9/TLR9 ligand) (2xTLR9 {active}:TLR9 ligand) [late_endosome]; Notes by CellDesigner; PMID 12867418)
- Complex (TLR9/TLR9 ligand) (2xTLR9 {active}:TLR9 ligand) [late_endosome] => (degraded) (catalysed by TRIAD3A; Notes by CellDesigner; PMID 15107846)
- Complex (TLR9/TLR9 ligand) (2xTLR9 {active}:TLR9 ligand) [late_endosome] + Complex (GTP/Ras) (GTP:Ras) {active} => Complex (Ras/GTP/ TLR9/TLR9 ligand) (Ras {active}:GTP:2xTLR9 {active}:TLR9 ligand) (association; Notes by CellDesigner; PMID 12867418)
- 2xMyD88 + 2xTRAF6 + IRF7 => Complex (MyD88/IRF7/ TRAF6) (2xMyD88:IRF7:2xTRAF6) (association; catalysed by Complex (TLR8/TLR8 ligand) (2xTLR8 {active}:TLR8 ligand) {active} [endosome], Complex (TLR7/TLR7 ligand) (2xTLR7 {active}:TLR7 ligand) {active} [endosome], Complex (TLR9/TLR9 ligand) (2xTLR9 {active}:TLR9 ligand) [late_endosome]; Notes by CellDesigner; PMID 15361868)
- Complex (GTP/Ras) (GTP:Ras) {active} => Complex (GDP/Ras) (GDP:Ras) + Pi (catalysed by Complex (GTP/Ras) (GTP:Ras) {active}; Notes by CellDesigner; PMID 15367757)
- Complex (GTP/Ras) (GTP:Ras) {active} + Rin1 => Complex (Rin1/Ras/ GTP) (Rin1:Ras:GTP) {active} (association; Notes by CellDesigner; PMID 7862125)
- Complex (Rab5/GDP) (Rab5:GDP) + GTP => Complex (Rab5/GTP) (Rab5:GTP) {active} + GDP (possibly catalysed by Complex (Rin1/Ras/ GTP) (Rin1:Ras:GTP) {active}; catalysed by Complex (Rabaptin-5/Rabex-5) (Rabaptin-5:Rabex-5); Notes by CellDesigner; PMID 10891392, 11452015)
- Complex (Rab5/GTP) (Rab5:GTP) {active} => Complex (Rab5/GDP) (Rab5:GDP) + Pi (catalysed by Complex (Rab5/GTP) (Rab5:GTP) {active})
- Complex (Rab5/GTP) (Rab5:GTP) {active} + Complex (PI3K(Vps34p)/PI3K(p150)) (PI3K(hVps34):PI3K(p150)) => Complex (PI3K(Vps34p)/PI3K(p150)/ Rab5/GTP) (PI3K(hVps34) {active}:PI3K(p150):Rab5 {active}:GTP) (association; Notes by CellDesigner; PMID 14751759, 12119352, 12010460)
- Complex (Rab5/GTP) (Rab5:GTP) {active} + Complex (EEA1/PI(3)P) (2xEEA1:PI(3)P) [early_endosome] + Complex (NSF/Syntaxin 13) (NSF:Syntaxin 13) => Complex (NSF/Syntaxin 13/ EEA1/PI(3)P/ Rab5/GTP) (NSF:Syntaxin 13:2xEEA1:PI(3)P:Rab5 {active}:GTP) [early_endosome] (association; Notes by CellDesigner; PMID 14751759, 10891392, 10458612)
- PI [early_endosome] => PI(3)P [early_endosome] (catalysed by Complex (PI3K(Vps34p)/PI3K(p150)/ Rab5/GTP) (PI3K(hVps34) {active}:PI3K(p150):Rab5 {active}:GTP); Notes by CellDesigner; PMID 14751759, 10891392)
- 2xEEA1 + PI(3)P [early_endosome] => Complex (EEA1/PI(3)P) (2xEEA1:PI(3)P) [early_endosome] (association; Notes by CellDesigner; PMID 14751759, 10891392, 10024533)
- PP2A B subunit + Complex (PP2A A subunit/PP2A C subunit) (PP2A A subunit:PP2A C subunit) => Complex (PP2A B subunit/PP2A C subunit/ PP2A A subunit) (PP2A B subunit:PP2A C subunit:PP2A A subunit) {active} (association; possibly catalysed by Complex (Ras/GTP/ TLR9/TLR9 ligand) (Ras {active}:GTP:2xTLR9 {active}:TLR9 ligand); Notes by CellDesigner; PMID 12932319)
- Complex (MyD88/IRF7/ TRAF6) (2xMyD88:IRF7:2xTRAF6) => Complex (MyD88/IRF7/ TRAF6) (2xMyD88:IRF7:2xTRAF6 {ubiquitinated}) (possibly catalysed by Ubc13, Uev1A; Notes by CellDesigner; PMID 15361868)
- Complex (MyD88/IRF7/ TRAF6) (2xMyD88:IRF7:2xTRAF6 {ubiquitinated}) => IRF7 {phosphorylated at S485, active} + 2xMyD88 + 2xTRAF6 {ubiquitinated} (dissociation; possibly catalysed by IKKepsilon {active}, TBK1 {active}, Complex (MyD88/IRF7/ TRAF6) (2xMyD88:IRF7:2xTRAF6 {ubiquitinated}); Notes by CellDesigner; PMID 15361868, 12702806)
- 2xMyD88 => 2xMyD88 {phosphorylated at Y257} (uncertain step; possibly catalysed by Complex (TLR4 ligand/TLR4/ MD-2) (TLR4 ligand:2xTLR4 {active}:2xMD-2); Notes by CellDesigner; PMID 12616480)
- 2xMyD88 + ST2L + TIRAP => Complex (ST2L/TIRAP/ MyD88) (ST2L:TIRAP:2xMyD88) (association; Notes by CellDesigner; PMID 15004556, 15585304)
- IRF7 {phosphorylated at S485, active} => IRF7 {phosphorylated at S485, phosphorylated at S484, active} (transport)
- IRF7 {phosphorylated at S485, phosphorylated at S484, active} + ISRE => Complex (ISRE/IRF7) (ISRE:IRF7 {phosphorylated at S485, phosphorylated at S484, active}) (association; Notes by CellDesigner; PMID 11244049)
- Complex (ISRE/IRF7) (ISRE:IRF7 {phosphorylated at S485, phosphorylated at S484, active}) => target genes ex. IFNalpha /_beta (Notes by CellDesigner; PMID 11244049)
- Synthetic compounds gene [cytoplasm] => Imidazoquinoline [cytoplasm]
- Synthetic compounds gene [cytoplasm] => Loxoribine [cytoplasm]
- Synthetic compounds gene [cytoplasm] => Bropirimine [cytoplasm]
- ssRNA [cytoplasm] + Imidazoquinoline [cytoplasm] + Loxoribine [cytoplasm] + Bropirimine [cytoplasm] => TLR7 ligand [cytoplasm] (Notes by CellDesigner; PMID 11812998, 14976262, 14976261, 14579267, 15034087)
- ssRNA [cytoplasm] + Imidazoquinoline [cytoplasm] => TLR8 ligand [cytoplasm] (Notes by CellDesigner; PMID 14976262, 12032557, 15034087)
- TLR7 ligand [cytoplasm] + TLR7 [endosome] => Complex (TLR7/TLR7 ligand) (2xTLR7 {active}:TLR7 ligand) {active} [endosome] (association)
- TLR8 ligand [cytoplasm] + TLR8 [endosome] => Complex (TLR8/TLR8 ligand) (2xTLR8 {active}:TLR8 ligand) {active} [endosome] (association)
- Plants gene [cytoplasm] => Taxol [cytoplasm]
- LPS [cytoplasm] + Mannuronic acid polymer [cytoplasm] + HSP60 [cytoplasm] + Taxol [cytoplasm] + HSP70 [cytoplasm] + Type III repeat extra domain A of fibronectin [cytoplasm] + Oligosaccharides of hyaluronic acid [cytoplasm] + beta -defensin2 [cytoplasm] + Fibrinogen [cytoplasm] + Polysaccharide fragment of heparan sulphate [cytoplasm] + Fusion protein [cytoplasm] + Envelope protein [cytoplasm] => TLR4 ligand [cytoplasm] (Notes by CellDesigner; PMID 9851930, 10644670, 11062499, 11854525, 11801686, 10623794, 11842086, 11150311, 11781369, 11994480, 11509636, 8975896, 12411706, 15034087)
- Complex (TLR4/MD-2) (TLR4:MD-2) + TLR4 ligand [cytoplasm] => Complex (TLR4 ligand/TLR4/ MD-2) (TLR4 ligand:2xTLR4 {active}:2xMD-2) (association; catalysed by CD14, LBP; Notes by CellDesigner; PMID 12960171, 15241424, 15596121)
- TICAM2 => TICAM2 (catalysed by Complex (TLR4 ligand/TLR4/ MD-2) (TLR4 ligand:2xTLR4 {active}:2xMD-2); Notes by CellDesigner; PMID 14556004, 14517278, 14519765, 12855817)
- Src kinases => Src kinases {active} (possibly catalysed by Complex (TLR4 ligand/TLR4/ MD-2) (TLR4 ligand:2xTLR4 {active}:2xMD-2); Notes by CellDesigner; PMID 7515809, 10565609, 14515267, 9151903, 16140274, 3141554, 1373483, 7691802)
- Complex (TLR4 ligand/TLR4/ MD-2) (TLR4 ligand:2xTLR4 {active}:2xMD-2) => (degraded) (catalysed by TRIAD3A; Notes by CellDesigner; PMID 15107846)
- TICAM1 => TICAM1 (catalysed by TICAM2, Complex (TLR3/TLR3 ligand) (2xTLR3 {active}:TLR3 ligand) [vesicle]; Notes by CellDesigner; PMID 12539043, 14517278, 12855817, 12872135)
- PKR => 2xPKR (catalysed by dsRNA; possibly catalysed by TICAM1; Notes by CellDesigner; PMID 11337501, 15611612)
- IKK_epsilon => IKKepsilon {active} (catalysed by TICAM1; Notes by CellDesigner; PMID 12692549, 12702806)
- TBK1 => TBK1 {active} (catalysed by TICAM1; possibly catalysed by Complex (TLR3/TLR3 ligand) (2xTLR3 {phosphorylated at Y759, phosphorylated at Y858, active}:TLR3 ligand) {active} [vesicle]; Notes by CellDesigner; PMID 12692549, 12702806, 14530355, 15502848)
- TICAM1 + 2xTRAF6 + RIP1 => Complex (RIP1/TRAF6/ TICAM1*) (RIP1:2xTRAF6:TICAM1) (association; inhibited by RIP3; Notes by CellDesigner; PMID 14530355, 15064760)
- 2xPKR => 2xPKR {phosphorylated at T451, phosphorylated at T446, active} (catalysed by 2xPKR; Notes by CellDesigner; PMID 9528799, 11337501)
- eIF2_alpha => eIF2_alpha {phosphorylated at S51, active} (catalysed by 2xPKR {phosphorylated at T451, phosphorylated at T446, active}; Notes by CellDesigner; PMID 10432301)
- 2xTRAF6 + 2xPKR {phosphorylated at T451, phosphorylated at T446, active} => Complex (TRAF6/PKR) (2xTRAF6:2xPKR {phosphorylated at T451, phosphorylated at T446, active}) (association; Notes by CellDesigner; PMID 15121867)
- eIF2_alpha {phosphorylated at S51, active} inhibits protein systhesis
- c-Cbl => c-Cbl {phosphorylated, active} (uncertain step; possibly catalysed by Src kinases {active}; Notes by CellDesigner; PMID 11893076, 11994282)
- Mycoplasma gene [cytoplasm] => Diacyl lipopeptides [cytoplasm]
- Phenol-soluble modulin [cytoplasm] + Outer surface protein A lipoprotein [cytoplasm] + Diacetylated lipopeptides [cytoplasm] + STF [cytoplasm] + Lipoteichoic acid [cytoplasm] + Diacyl lipopeptides [cytoplasm] + Zymosan [cytoplasm] => TLR2/6 ligand [cytoplasm] (Notes by CellDesigner; PMID 11123271, 11431423, 11095740, 10364168, 11441107, 12077222)
- TLR2 + TLR6 + TLR2/6 ligand [cytoplasm] => Complex (TLR6/TLR2/ TLR2/6 ligand) (TLR6:TLR2:TLR2/6 ligand) {active} (association; Notes by CellDesigner; PMID 15241424)
- Fungi gene [cytoplasm] => Zymosan [cytoplasm]
- Viruses gene [cytoplasm] => dsRNA [cytoplasm]
- Viruses gene [cytoplasm] => ssRNA [cytoplasm]
- Viruses gene [cytoplasm] => Unmethylated CpG DNA [cytoplasm]
- dsRNA [cytoplasm] + mRNA [cytoplasm] => TLR3 ligand [cytoplasm] (Notes by CellDesigner; PMID 11607032, 14729660, 15034087)
- TLR3 ligand [cytoplasm] + TLR3 [vesicle] => Complex (TLR3/TLR3 ligand) (2xTLR3 {active}:TLR3 ligand) [vesicle] (association; Notes by CellDesigner; PMID 15241424)
- Complex (TLR3/TLR3 ligand) (2xTLR3 {active}:TLR3 ligand) [vesicle] => Complex (TLR3/TLR3 ligand) (2xTLR3 {phosphorylated at Y759, phosphorylated at Y858, active}:TLR3 ligand) {active} [vesicle] (uncertain step; Notes by CellDesigner; PMID 15502848)
- Host gene [cytoplasm] => HSP70 [cytoplasm] (uncertain step)
- Host gene [cytoplasm] => Type III repeat extra domain A of fibronectin [cytoplasm] (uncertain step)
- Host gene [cytoplasm] => Oligosaccharides of hyaluronic acid [cytoplasm] (uncertain step)
- Host gene [cytoplasm] => Polysaccharide fragment of heparan sulphate [cytoplasm] (uncertain step)
- Host gene [cytoplasm] => Fibrinogen [cytoplasm] (uncertain step)
- Host gene [cytoplasm] => HSP60 [cytoplasm] (uncertain step)
- Host gene [cytoplasm] => CpG chromatin- IgG2a complexes [cytoplasm] (uncertain step)
- Host gene [cytoplasm] => mRNA [cytoplasm] (uncertain step)
- Host gene [cytoplasm] => beta -defensin2 [cytoplasm] (uncertain step)
- Gram(-) bacteria gene [cytoplasm] => LPS [cytoplasm]
- Gram(-) bacteria gene [cytoplasm] => diaminopimelic acid [cytoplasm]
- Gram(-) bacteria gene [cytoplasm] => muramyl dipeptide [cytoplasm]
- NOD1 => NOD1 {active} (catalysed by diaminopimelic acid [cytoplasm]; Notes by CellDesigner; PMID 12796777, 12791997, 15771576)
- NOD1 {active} + pro-caspase9 => Complex (pro-caspase9/NOD1*) (pro-caspase9:NOD1 {active}) {active} (association; Notes by CellDesigner; PMID 10329646, 15771576)
- NOD1 {active} + RIP2 => Complex (RIP2/NOD1*) (RIP2:NOD1 {active}) {active} (association; Notes by CellDesigner; PMID 10329646, 15771576)
- Complex (pro-caspase9/NOD1*) (pro-caspase9:NOD1 {active}) {active} => caspase9 {active} + NOD1 {active} (dissociation; catalysed by Complex (pro-caspase9/NOD1*) (pro-caspase9:NOD1 {active}) {active}; Notes by CellDesigner; PMID 10329646, 15771576)
- caspase9 {active} catalyses apoptosis
- TRIP6 + Complex (RIP2/NOD1*) (RIP2:NOD1 {active}) {active} => Complex (TRIP6/RIP2/ NOD1*) (TRIP6:RIP2:NOD1 {active}) (association; Notes by CellDesigner; PMID 15657077)
- NOD2 => NOD2 {active} (catalysed by muramyl dipeptide [cytoplasm]; Notes by CellDesigner; PMID 12527755, 12514169, 15771576)
- NOD2 {active} + pro-caspase9 => Complex (pro-caspase9/NOD2*) (pro-caspase9:NOD2 {active}) {active} (association; Notes by CellDesigner; PMID 15771576)
- NOD2 {active} + RIP2 => Complex (RIP2/NOD2*) (RIP2:NOD2 {active}) {active} (association; Notes by CellDesigner; PMID 11087742, 15771576)
- Complex (pro-caspase9/NOD2*) (pro-caspase9:NOD2 {active}) {active} => caspase9 {active} + NOD2 {active} (dissociation; catalysed by Complex (pro-caspase9/NOD2*) (pro-caspase9:NOD2 {active}) {active}; Notes by CellDesigner; PMID 15771576)
- Gram(+) bacteria gene [cytoplasm] => Peptidoglycan [cytoplasm]
- Gram(+) bacteria gene [cytoplasm] => Lipoteichoic acid [cytoplasm]
- Gram(+) bacteria gene [cytoplasm] => Staphylococcus epidermidis gene [cytoplasm]
- Gram(+) bacteria gene [cytoplasm] => muramyl dipeptide [cytoplasm]
- Staphylococcus epidermidis gene [cytoplasm] => Phenol-soluble modulin [cytoplasm]
- Uropathogenic bacteria gene [cytoplasm] => ? [cytoplasm]
- ? [cytoplasm] + profilin-like protein [cytoplasm] => TLR11 ligand [cytoplasm] (Notes by CellDesigner; PMID 15001781, 15860593, 16111920)
- TLR11 + TLR11 ligand [cytoplasm] => Complex (TLR11/TLR11 ligand) (2xTLR11 {active}:TLR11 ligand) {active} (association)
- Leptospira interrogans gene [cytoplasm] => Atypical lipopolysaccharide [cytoplasm]
- Borrelia Burgdorferi gene [cytoplasm] => Outer surface protein A lipoprotein [cytoplasm]
- Mycobacteria gene [cytoplasm] => Triacetylated lipoproteins [cytoplasm]
- Mycobacteria gene [cytoplasm] => Lipoarabinomannan [cytoplasm]
- Mycobacteria gene [cytoplasm] => Diacetylated lipopeptides [cytoplasm]
- Trypanosoma cruzi gene [cytoplasm] => Glycoinositol- phospholipids [cytoplasm]
- Toxoplasma gondii gene [cytoplasm] => profilin-like protein [cytoplasm]
- Clamydia pneumoniae gene [cytoplasm] => HSP60 [cytoplasm]
- Pseudomonas aerug. gene [cytoplasm] => Mannuronic acid polymer [cytoplasm]
- Porphyromonas gingivalis gene [cytoplasm] => Atypical lipopolysaccharide [cytoplasm]
- Salmonella enterica gene [cytoplasm] => CsgA [cytoplasm]
- Treponema maltophilum gene [cytoplasm] => Glycolipids [cytoplasm]
- RS virus gene [cytoplasm] => Fusion protein [cytoplasm]
- Neisseria gene [cytoplasm] => Porins [cytoplasm]
- Klebsiella gene [cytoplasm] => Outer membrane protein A [cytoplasm]
- MMT virus gene [cytoplasm] => Envelope protein [cytoplasm]
- Mycobacterium tuberculosis gene [cytoplasm] => STF [cytoplasm]
- Neisseria Meningitides gene [cytoplasm] => Soluble factors [cytoplasm]
- TLR1 + TLR10 + TLR1/10 ligand [cytoplasm] => Complex (TLR1/TLR10/ TLR1/10 ligand) (TLR1:TLR10:TLR1/10 ligand) {active} (association; Notes by CellDesigner; PMID 15728506)
- TLR2 + TLR10 + TLR2/10 ligand [cytoplasm] => Complex (TLR2/TLR10/ TLR2/10 ligand) (TLR2:TLR10:TLR2/10 ligand) {active} (association; Notes by CellDesigner; PMID 15728506)
- TLR10 ligand [cytoplasm] + TLR10 => Complex (TLR10/TLR10 ligand) (2xTLR10 {active}:TLR10 ligand) {active} (association; Notes by CellDesigner; PMID 15728506)
- IL-1RII + IL-1RAcP => Complex (IL-1RII/IL-1RAcP) (IL-1RII:IL-1RAcP) (association; Notes by CellDesigner; PMID 9862719, 11377293)
- sST2 receptor + sST2 => Complex (sST2/sST2 receptor) (sST2:sST2 receptor) (association; Notes by CellDesigner; PMID 11359817)
- TLR4 gene => TLR4 mRNA (possibly inhibited by Complex (sST2/sST2 receptor) (sST2:sST2 receptor); Notes by CellDesigner; PMID 11359817)
- TLR1 gene => TLR1 mRNA (possibly inhibited by Complex (sST2/sST2 receptor) (sST2:sST2 receptor); Notes by CellDesigner; PMID 11359817)
- MD-2 + TLR4 => Complex (TLR4/MD-2) (TLR4:MD-2) (association; Notes by CellDesigner; PMID 11976338, 15596121)
- TLR4 + SIGIRR => Complex (TLR4/SIGIRR) (TLR4:SIGIRR) (association; Notes by CellDesigner; PMID 12925853)
- Complex (TLR4/SIGIRR) (TLR4:SIGIRR) + 2xTRAF6 => Complex (TLR4/SIGIRR/ TRAF6) (TLR4:SIGIRR:2xTRAF6) (association; Notes by CellDesigner; PMID 12925853)
- TLR5 + SIGIRR => Complex (TLR5/SIGIRR) (TLR5:SIGIRR) (association; Notes by CellDesigner; PMID 12925853)
- Complex (TLR5/SIGIRR) (TLR5:SIGIRR) + 2xTRAF6 => Complex (TLR5/SIGIRR/ TRAF6) (TLR5:SIGIRR:2xTRAF6) (association; Notes by CellDesigner; PMID 12925853)
- MD-2 => 2xMD-2 (Notes by CellDesigner; PMID 12642668, 15596121)
- sTLR4 + MD-2 => Complex (MD-2/sTLR4) (MD-2:sTLR4) (association; Notes by CellDesigner; PMID 15557191, 11976338, 11120784, 15928677)
- CD14 + sTLR2 => Complex (sTLR2/CD14) (sTLR2:CD14) (association; Notes by CellDesigner; PMID 14662871, 15928677)
- TLR9 [endoplasmic_reticulum] => TLR9 [early_endosome] (transport; Notes by CellDesigner; PMID 14716310)
- TLR9 [early_endosome] + SIGIRR => Complex (TLR9/SIGIRR) (TLR9:SIGIRR) (association; Notes by CellDesigner; PMID 12925853)
- Complex (TLR9/SIGIRR) (TLR9:SIGIRR) + 2xTRAF6 => Complex (TLR9/SIGIRR/ TRAF6) (TLR9:SIGIRR:2xTRAF6) (association; Notes by CellDesigner; PMID 12925853)
- SIGIRR => 2xSIGIRR (Notes by CellDesigner; PMID 12925853)
- 2xSIGIRR + 2xTRAF6 => Complex (TRAF6/SIGIRR) (2xTRAF6:2xSIGIRR) (association; Notes by CellDesigner; PMID 12925853)
- MyD88 + MyD88s => Complex (MyD88s/MyD88) (MyD88s:MyD88) (association; Notes by CellDesigner; PMID 15928677)
- MyD88 => 2xMyD88 (Notes by CellDesigner; PMID 12888566)
- EEA1 => 2xEEA1 (Notes by CellDesigner; PMID 10024533)
- Syntaxin 13 + NSF => Complex (NSF/Syntaxin 13) (NSF:Syntaxin 13) (association; Notes by CellDesigner; PMID 10891392, 10458612)
- IRAK1 + TOLLIP => Complex (TOLLIP/IRAK1) (TOLLIP:IRAK1) (association; Notes by CellDesigner; PMID 11751856, 10854325)
- pellino3 + IRAK1 => Complex (pellino3/IRAK1) (pellino3:IRAK1) (association; Notes by CellDesigner; PMID 15917247)
- PI3K(p150) + PI3K(hVps34) => Complex (PI3K(Vps34p)/PI3K(p150)) (PI3K(hVps34):PI3K(p150)) (association; Notes by CellDesigner; PMID 12010460)
- PP2A A subunit + PP2A C subunit => Complex (PP2A A subunit/PP2A C subunit) (PP2A A subunit:PP2A C subunit) (association; Notes by CellDesigner; PMID 12932319)
- IRAK1c + TOLLIP => Complex (IRAK1c/TOLLIP) (IRAK1c:TOLLIP) (association; Notes by CellDesigner; PMID 16024789)
- Rabex-5 + Rabaptin-5 => Complex (Rabaptin-5/Rabex-5) (Rabaptin-5:Rabex-5) (association; Notes by CellDesigner; PMID 11452015)
- TRAF6 => 2xTRAF6 (Notes by CellDesigner; PMID 15327770)
- IRF3 => IRF3 {phosphorylated at S385} (uncertain step; Notes by CellDesigner; PMID 10082512)
- Complex (IKK_alpha/IKK_beta/ IKK_gamma) (IKK_alpha:IKK_beta:2xIKK_gamma) + c-Src {active} => Complex (IKK_alpha/IKK_beta/ IKK_gamma/c-Src) (IKK_alpha:IKK_beta:2xIKK_gamma:c-Src) (association; possibly catalysed by IL-1; Notes by CellDesigner; PMID 15749833)
- KSR1 => KSR1 {phosphorylated at S392} (catalysed by C-TAK1; Notes by CellDesigner; PMID 11741534)
- PI3K (p85) + PI3K (p110) => Complex (PI3K (p110)/PI3K (p85)) (PI3K (p110):PI3K (p85)) (association)
- p62 + PKC_zeta => Complex (p62/PKC_zeta) (p62:PKC_zeta) (association; Notes by CellDesigner; PMID 9566925)
- TAB2 TAB3 + TAB1 + TAK1 => Complex (TAB2 TAB3/TAK1/ TAB1) (TAB2 TAB3:TAK1:TAB1) (association; Notes by CellDesigner; PMID 10882101, 14670075, 11460167, 8638164)
- PI3-P => PI3,4-P2
- PI3,4-P2 => PI3,4,5-P3
- Sab + BTK => Complex (Sab/BTK) (Sab:BTK) (association; Notes by CellDesigner; PMID 10339589, 15081522)
- IBtk + BTK => Complex (IBtk/BTK) (IBtk:BTK) (association; Notes by CellDesigner; PMID 11577348, 15081522)
- IKK_alpha + 2xIKK_gamma + IKK_beta => Complex (IKK_alpha/IKK_beta/ IKK_gamma) (IKK_alpha:IKK_beta:2xIKK_gamma) (association; Notes by CellDesigner; PMID 12612076)
- Complex (IKK_alpha/IKK_beta/ IKK_gamma) (IKK_alpha:IKK_beta:2xIKK_gamma) => Complex (IKK_alpha/IKK_beta/ IKK_gamma) (2xIKK_alpha:2xIKK_beta:4xIKK_gamma) (Notes by CellDesigner; PMID 12612076)
- IKK_gamma => 2xIKK_gamma (Notes by CellDesigner; PMID 12612076)
- GSK3_beta {active} => GSK3_beta {active} (transport)
- NF-kappa B (p65) => (degraded) (catalysed by SOCS1; Notes by CellDesigner; PMID 14690596)
- gp91phox + p22phox => Complex (p22phox/gp91phox) (p22phox:gp91phox) [early_phagosome] (association)
- Ikappa B_beta => Ikappa B_beta (transport; Notes by CellDesigner; PMID 8816457, 9271416)
- Ikappa B_beta => Ikappa B_beta {phosphorylated at S313, phosphorylated at S315} (catalysed by CKII; Notes by CellDesigner; PMID 8887627, 9271416)
- Ikappa B_beta {phosphorylated at S313, phosphorylated at S315} => Ikappa B_beta {phosphorylated at S313, phosphorylated at S315} (transport)
- CREB => 2xCREB (Notes by CellDesigner; PMID 8319595)
- Ikappa B_zeta gene => Ikappa B_zeta (several steps; possibly catalysed by LPS; Notes by CellDesigner; PMID 15241416)

Genes: TLR4, LY96, TIRAP, TAB1, TRAF6, EIF2AK2, IRF3, TICAM1, TLR2, TLR1, TLR6, TLR7, TLR9, TLR8, TLR10, TLR5, NSF, EEA1, BTK, SH3BP5, RAF1, YWHAQ, KSR1, MAP2K1, KSR2, TOLLIP, IRAK4, TLR3, CYBA, NCF1, NCF4, NCF2, CD14, MAP3K5, IL33R, SIGIRR, FADD, NOD1, NOD2, TRIP6, TRAF2, IRAK2, JUN, CREB1, CALM3, IRF7, IL1RAP, IRAK1, TIFA, MAP3K3, ECSIT, TICAM2, CYLD, MAP2K6, ATF2, MAP2K7, MAPK8, CSNK2A1, TBK1, LBP, PDK1, PAK1, MAP3K1, CBL, MAP2K3, MAP2K4, IRAK3, HNRNPA1, GPLD1, NR4A1, PDK2, FOS, EIF4E, MBP, MYC, RPS6KA5, MAPKAPK2, HDAC3, IL6, CASP1, IL1RN, PEBP1, IL1B, SOCS1

Small molecules and drugs: GDP, GTP, TLR2 ligand, TLR4 ligand, TLR1/2 ligand, TLR2/6 ligand, TLR7 ligand, TLR9 ligand, TLR8 ligand, TLR1/10 ligand, TLR2/10 ligand, TLR10 ligand, TLR5 ligand, TLR11 ligand, PI(3)P, TLR3 ligand, Ca2+, dsRNA, PI4,5-P2, PI3,4,5-P3, CpG DNA, PI, IP3, DAG, LPS, PI3,4-P2, phosphatidyl serine, PI4-P, phosphatidic acid, phosphatidyl choline, choline, muramyl dipeptide, diaminopimelic acid, NADPH, PI3-P, Triacetylated lipoproteins, Soluble factors, Lipoprotein, Lipopeptides, Peptidoglycan, Lipoteichoic acid, Lipoarabinomannan, Glycoinositol- phospholipids, Glycolipids, Porins, Atypical lipopolysaccharide, Zymosan, HSP70, Taxol, HSP60, Type III repeat extra domain A of fibronectin, Oligosaccharides of hyaluronic acid, Polysaccharide fragment of heparan sulphate, Fibrinogen, Flagellin, ssRNA, Imidazoquinoline, Loxoribine, Bropirimine, Unmethylated CpG DNA, CsgA, Outer membrane protein A, Mannuronic acid polymer, Outer surface protein A lipoprotein, STF, Diacetylated lipopeptides, CpG chromatin- IgG2a complexes, mRNA, beta -defensin2, Phenol-soluble modulin, Diacyl lipopeptides, profilin-like protein, Envelope protein, Fusion protein, ?, CpG, Pi

Outcomes and processes: protein systhesis, RNA metabolism, ROS production, translation, cell cycle, transcription, histone deacetylation, target gene ex. Bcl-2, target genes ex. beta -defensin2, target genes ex. cyclin D1, target genes ex. ICER, target genes ex. IL-1, IL-8, IL-6, TNFalpha , IFNgamma , GM-CSF, M-CSF, iNOS, COX2, MHC class I / II, E-selectin, beta -defensin2, actin organization, target genes ex. IFNalpha /_beta, apoptosis